Functional gene networks identified using Ingenuity Pathway Analysis (IPA) from differentially expressed genes between the control and treated discs
An organ culture system to model early degenerative changes of the intervertebral disc II: profiling global gene expression changes. Dessislava Z Markova, et al. Arthritis Res Ther. 2013;15(5):R121-R121. PMC3978582, Figure 4

Functional gene networks identified using Ingenuity Pathway Analysis (IPA) from differentially expressed genes between the control and treated discs. (A) Network-3: cellular development, hematological system development and function, and hematopoiesis (score 27). (B) Network-4: carbohydrate metabolism and protein synthesis (score 16).

Automatic matches of the figure's words to Homo sapiens gene names (unchecked): SPRY2, GSN, CBL, MMP14, HK2, EBF1, SIRPA, JAK2, PTPN12, TPI1, ELL2, PDLIM1, PCP4, LMO7, PRDX4, SLC39A8, CHST12, PGM1, CRIP1, FAM162A, PFKP
